MNXR182496: RXNQT-4265.c

Reaction: UDP + H(+) + 1-18:2-2-18:3-digalactosyldiacylglycerol = UDP-alpha-D-galactose + 1-18:2-2-18:3-monogalactosyldiacylglycerol
Mass and charge balanced.
Compounds:
- UDP (MNXM1102128; chebi:58223), C9H11N2O12P2, charge -3, SMILES O=C1C=CN([C@@H]2O[C@H](COP(=O)([O-])OP(=O)([O-])[O-])[C@@H](O)[C@H]2O)C(=O)N1
- H(+) (MNXM1; mnx:PROTON), H, charge 1, SMILES [H+]
- 1-18:2-2-18:3-digalactosyldiacylglycerol (MNXM9565; metacycM:CPD-8083), C51H86O15, charge 0, SMILES CC/C=C\C/C=C\C/C=C\CCCCCCCC(=O)O[C@H](COC(=O)CCCCCCC/C=C\C/C=C\CCCCC)CO[C@@H]1O[C@H](CO[C@@H]2O[C@H](CO)[C@H](O)[C@H](O)[C@H]2O)[C@H](O)[C@H](O)[C@H]1O
- UDP-alpha-D-galactose (MNXM1104754; chebi:66914), C15H22N2O17P2, charge -2, SMILES O=C1C=CN([C@@H]2O[C@H](COP(=O)([O-])OP(=O)([O-])O[C@H]3O[C@H](CO)[C@H](O)[C@H](O)[C@H]3O)[C@@H](O)[C@H]2O)C(=O)N1
- 1-18:2-2-18:3-monogalactosyldiacylglycerol (MNXM734134; metacycM:CPD-8166), C45H76O10, charge 0, SMILES CC/C=C\C/C=C\C/C=C/CCCCCCCC(=O)O[C@H](COC(=O)CCCCCCC/C=C\C/C=C\CCCCC)CO[C@@H]1O[C@H](CO)[C@H](O)[C@H](O)[C@H]1O

The same reaction in each source database:
- ModelSEED rxn37849 (RXNQT-4265.c): UDP-galactose + 1-(9Z,12Z-octadecadienoyl)-2-(9Z,12Z,15Z-octadecatrienoyl)-3-O-beta-D-galactosyl-sn-glycerol = UDP + 1-(9Z,12Z-octadecenoyl)-2-(9Z,12Z,15Z-octadecatrienoyl)-3-O-[alpha-D-galactosyl-(1->6)-O-beta-D-galactosyl]-sn-glycerol
